Candidate Homo sapiens genes, from OCR of the figure and alias matching: PPARA, IL1RN, CRP, IL1B

Caption: Model of PGC-1α- and AMPK-mediated regulation of IL1Rn expression in hepatocytes. Fasting and physical exercise increase blood concentration of glucagon, leading to increased cAMP level in hepatocytes. cAMP induces PGC-1α, which in turn triggers expression of PPARα and IL1RN in a PPARα-dependent manner. Consequently, IL1RN interferes with IL1β-mediated inflammation and inhibits expression of acute phase proteins (CRP and haptoglobin) in hepatocytes. Fasting, physical exercise, and antidiabetic drug metformin also activate AMPK. AMPK phosphorylates PGC-1α and increases its transcriptional activity in the context of the Il1rn promoter. In addition, AMPK and metformin affect IL1RN expression in a mechanism independent of the PGC-1α and PPARα pathway.
Paper: Energy-sensing Factors Coactivator Peroxisome Proliferator-activated Receptor γ Coactivator 1-α (PGC-1α) and AMP-activated Protein Kinase Control Expression of Inflammatory Mediators in Liver. Marcin Buler, et al. J Biol Chem. 2012 Jan 13;287(3):1847-1860. PMC3265866, FIGURE 7
Pathway figure: PGC-1Alpha- and AMPK-mediated regulation of IL1Rn expression in hepatocytes
